Organism: Homo sapiens

Regulation collected from pathway and interaction resources:
AR (Androgen receptor) regulates transcription of [this gene product] [HTRIdb; PMID 20610535]
E2F4 (Transcription factor E2F4) regulates transcription of [this gene product] [HTRIdb; PMID 17531812]
FOXP3 (Forkhead box protein P3) regulates transcription of [this gene product] [HTRIdb; PMID 20554955]

Intercellular roles and location: ecm, intracellular, plasma membrane transmembrane, transmembrane, transmembrane predicted

Target: MTCL3
Identifier: Q5TF21
Protein name: Microtubule cross-linking factor 3